NRG1 (Homo sapiens): relations recorded in NCI Pathway Interaction Database
Pathway Commons derived these pairs by rule from the database's reactions. Any PMIDs belong to those reactions, and may not test the pair.

NRG1 catalyses a step that precedes the step catalysed by SLC24A1 [PMID 1313429, 1708307, 3919143, 7683662, 7750573, 8125934 and 34 more]; SLC24A2 [PMID 1313429, 1708307, 3919143, 7683662, 7750573, 8125934 and 34 more].